Oxidative phosphorylation in Staphylococcus saprophyticus subsp. saprophyticus (strain ATCC 15305 / DSM 20229 / NCIMB 8711 / NCTC 7292 / S-41)

Class: Energy metabolism

Member: Probable quinol oxidase subunit 1, gene qoxB (SSP1731), UniProt Q49WI3, EC 1.10.3.-
  2 a quinol + O2 = 2 a quinone + 2 H2O [RHEA:55376]
  Cofactors: Cu cation, ferriheme a
  Location: Cell membrane; Multi-pass membrane protein
  Function: Catalyzes quinol oxidation with the concomitant reduction of oxygen to water.
